SIRT3
Type: protein
Organism: Homo sapiens
Identifier: Q9NTG7
Protein name: NAD-dependent protein deacetylase sirtuin-3, mitochondrial

Curated causal relations that act on it:
CDK1 (Cyclin-dependent kinase 1) up-regulates the activity of SIRT3 by phosphorylation at Thr150 (MVGAGIStPSGIPDF), Ser159 (SGIPDFRsPGSGLYS).
  Evidence (PMID 26141949; Homo sapiens): Both SIRT3 T150 and S159 phosphorylated by CDK1 indicates that CDK1-SIRT3 pathway may play a role in the overall mitochondrial protein acetylation involved in mitochondrial homeostasis and apoptosis.
  Evidence (PMID 26141949; Homo sapiens): Posttranscriptionally, SIRT3 enzymatic activity is further enhanced via Thr150/Ser159 phosphorylation by cyclin B1-CDK1, which is also induced by radiation and relocated to mitochondria together with SIRT3.

CyclinB/CDK1 (complex: CDK1, CCNB1) up-regulates the activity of SIRT3 by phosphorylation at Thr150 (MVGAGIStPSGIPDF), Ser159 (SGIPDFRsPGSGLYS).
  Evidence (PMID 26141949; Homo sapiens, HCT-116 cell): Posttranscriptionally, SIRT3 enzymatic activity is further enhanced via Thr150/Ser159 phosphorylation by cyclin B1-CDK1, which is also induced by radiation and relocated to mitochondria together with SIRT3.

SIRT5 (NAD-dependent protein deacylase sirtuin-5, mitochondrial) increases the expression of SIRT3 by transcriptional regulation (indirect).
  Evidence (PMID 31608237; Homo sapiens): In U2OS cells, SIRT5 silencing resulted in downregulation of SIRT1 and SIRT3 protein levels (Figures 4Ai,ii, compare bars 1 to 5).

FLT3 (Receptor-type tyrosine-protein kinase FLT3) down-regulates the activity of SIRT3 by phosphorylation at Tyr226 (KGLLLRLyTQNIDGL).
  Evidence (PMID 34289383; in vitro): We also hypothesize that, besides activating ACAT1 through Y407 phosphorylation (Fan et al., 2016), FLT3 might simultaneously phosphorylate and regulate SIRT3. Our mutational studies on all of the seven tyrosine sites of SIRT3 revealed that purified rFLT3 directly phosphorylated purified rSIRT3 in an in vitro kinase assay, leading to decreased SIRT3 deacetylase activity that was assessed by ability to deacetylate K413 of mIDH2 (Figure 4H, first three samples in left, middle, and right panels), whereas replacement of Y226 completely abolished inhibition of SIRT3 by FLT3 (Figure 4H, right).